A lipid-related gene of Macaca mulatta (LIPID MAPS Proteome Database).

Domains: Kringle; Kringle, conserved site; Kringle-like fold

The entry described above is Pik3ip1, phosphoinositide-3-kinase interacting protein 1 (Macaca mulatta).